A KEGG organism pathway
Organism: Homo sapiens (human) (Eukaryotes > Animals > Mammals > Primates)

## Interactions and regulation
  Key: -> activation, -| inhibition, => induced expression, =| repressed expression, --- binding, -+- dissociation, ..> indirect effect, -/- lost interaction, ... state change.
  TGFB1/TGFB2/TGFB3 -> TGFBR1/TGFBR2
  TGFBR1/TGFBR2 -> SMAD3
  ADP -> STK11
  STK11 -> PRKAG2 group (PRKAG2, PRKAG3, PRKAA1, PRKAA2, PRKAB1, PRKAB2, PRKAG1); FOXO6 group (FOXO6, FOXO1, FOXO3, FOXO4) (phosphorylation)
  PRKAG2 group -> FOXO6 group (phosphorylation)
  AMP -> STK11
  SMAD4 -> SMAD3
  MAPK8/MAPK9/MAPK10 -> FOXO6 group (phosphorylation)
  STK4 -> FOXO6 group (phosphorylation)
  NLK -| FOXO6 group (phosphorylation)
  IGF1 -> IGF1R
  IGF1R -> IRS1/IRS4/IRS2
  IRS1/IRS4/IRS2 -> PIK3CA group (PIK3CA, PIK3CB, PIK3CD, PIK3R1, PIK3R2, PIK3R3, P3R3URF-PIK3R3)
  PIK3CA group -> Phosphatidylinositol-3,4,5-trisphosphate
  Phosphatidylinositol-3,4,5-trisphosphate -> PDPK1
  PDPK1 -> CHUK/IKBKB; AKT3/AKT1/AKT2; SGK2 group (SGK2, SGK3, SGK1, C8orf44-SGK3) (phosphorylation)
  SGK2 group -| FOXO6 group (phosphorylation)
  AKT3/AKT1/AKT2 -> CHUK/IKBKB (phosphorylation)
  AKT3/AKT1/AKT2 -| FOXO6 group (phosphorylation)
  CHUK/IKBKB -| FOXO6 group (phosphorylation)
  CHUK/IKBKB -| PTEN
  PTEN -| Phosphatidylinositol-3,4,5-trisphosphate (dephosphorylation)
  INS -> INSR
  INSR -> IRS1/IRS4/IRS2
  SETD7 -| FOXO6 group (methylation)
  L-Glutamate -> GRM1
  GRM1 --- HOMER3/HOMER2/HOMER1; AGAP2
  HOMER3/HOMER2/HOMER1 -> PIK3CA group (indirect effect)
  AGAP2 -> PIK3CA group (indirect effect)
  IL6 -> STAT3 (indirect effect)
  STAT3 -> FOXO6 group
  IL10 -> STAT3 (indirect effect)
  CSNK1E/TPTEP2-CSNK1E -> FOXO6 group (phosphorylation)
  MAPK14 group (MAPK14, MAPK11, MAPK13, MAPK12) -> FOXO6 group (phosphorylation)
  CDK2 -| FOXO6 group (phosphorylation)
  PRMT1 -> FOXO6 group (methylation)
  USP7 -| FOXO6 group
  FOXO6 group => CCNB3/CCNB1/CCNB2; CCND1/CCND2; CCNG2; CDKN2B; CDKN2D; CDKN1A; CDKN1B; RBL2; PLK4 group (PLK4, PLK2, PLK3, PLK1); GADD45G/GADD45A/GADD45B; FASLG; BCL2L11; TNFSF10; BCL6; BNIP3; ATG12; GABARAP/GABARAPL2/GABARAPL1; CAT; SOD2; ATM; PCK1/PCK2; G6PC1/G6PC2/G6PC3; IL7R; KLF2; S1PR1/S1PR4; RAG1/RAG2; FBXO32/FBXO25; DEPP1
  EGF -> EGFR
  EGFR -> GRB2
  GRB2 -> SOS1/SOS2
  SOS1/SOS2 -> HRAS/KRAS/NRAS
  HRAS/KRAS/NRAS -> ARAF/RAF1/BRAF
  ARAF/RAF1/BRAF -> MAP2K1/MAP2K2 (phosphorylation)
  MAP2K1/MAP2K2 -> MAPK1/MAPK3 (phosphorylation)
  MAPK1/MAPK3 -| FOXO6 group (phosphorylation)

## Genes
  AKT3 (10000): AKT serine/threonine kinase 3 [K04456; EC 2.7.11.1]
  FOXO6 (100132074): forkhead box O6 [K17847]
  BCL2L11 (10018): BCL2 like 11 [K16341]
  C8orf44-SGK3 (100533105): C8orf44-SGK3 readthrough [K13304; EC 2.7.11.1]
  SGK2 (10110): serum/glucocorticoid regulated kinase 2 [K13303; EC 2.7.11.1]
  CDK2 (1017): cyclin dependent kinase 2 [K02206; EC 2.7.11.22]
  CDKN1A (1026): cyclin dependent kinase inhibitor 1A [K06625]
  CDKN1B (1027): cyclin dependent kinase inhibitor 1B [K06624]
  TPTEP2-CSNK1E (102800317): TPTEP2-CSNK1E readthrough [K08960; EC 2.7.11.1]
  CDKN2B (1030): cyclin dependent kinase inhibitor 2B [K04685]
  CDKN2D (1032): cyclin dependent kinase inhibitor 2D [K06623]
  KLF2 (10365): KLF transcription factor 2 [K17845]
  PLK4 (10733): polo like kinase 4 [K08863; EC 2.7.11.21]
  PLK2 (10769): polo like kinase 2 [K08861; EC 2.7.11.21]
  GADD45G (10912): growth arrest and DNA damage inducible gamma [K04402]
  P3R3URF-PIK3R3 (110117499): P3R3URF-PIK3R3 readthrough [K02649]
  DEPP1 (11067): DEPP autophagy regulator 1 [K27679]
  GABARAP (11337): GABA type A receptor-associated protein [K08341]
  GABARAPL2 (11345): GABA type A receptor associated protein like 2 [K08341]
  CHUK (1147): component of inhibitor of nuclear factor kappa B kinase complex [K04467; EC 2.7.11.10]
  FBXO32 (114907): F-box protein 32 [K10305]
  AGAP2 (116986): ArfGAP with GTPase domain, ankyrin repeat and PH domain 2 [K17848]
  PLK3 (1263): polo like kinase 3 [K08862; EC 2.7.11.21]
  CREBBP (1387): CREB binding lysine acetyltransferase [K04498; EC 2.3.1.48]
  MAPK14 (1432): mitogen-activated protein kinase 14 [K04441; EC 2.7.11.24]
  CSNK1E (1454): casein kinase 1 epsilon [K08960; EC 2.7.11.1]
  GADD45A (1647): growth arrest and DNA damage inducible alpha [K04402]
  S1PR1 (1901): sphingosine-1-phosphate receptor 1 [K04288]
  EGF (1950): epidermal growth factor [K04357]
  EGFR (1956): epidermal growth factor receptor [K04361; EC 2.7.10.1]
  EP300 (2033): EP300 lysine acetyltransferase [K04498; EC 2.3.1.48]
  AKT1 (207): AKT serine/threonine kinase 1 [K04456; EC 2.7.11.1]
  AKT2 (208): AKT serine/threonine kinase 2 [K04456; EC 2.7.11.1]
  FOXG1 (2290): forkhead box G1 [K09385]
  FOXO1 (2308): forkhead box O1 [K07201]
  FOXO3 (2309): forkhead box O3 [K09408]
  SIRT1 (23411): sirtuin 1 [K11411; EC 2.3.1.286]
  SGK3 (23678): serum/glucocorticoid regulated kinase family member 3 [K13304; EC 2.7.11.1]
  GABARAPL1 (23710): GABA type A receptor associated protein like 1 [K08341]
  G6PC1 (2538): glucose-6-phosphatase catalytic subunit 1 [K01084; EC 3.1.3.9]
  FBXO25 (26260): F-box protein 25 [K10305]
  GRB2 (2885): growth factor receptor bound protein 2 [K04364]
  GRM1 (2911): glutamate metabotropic receptor 1 [K04603]
  HRAS (3265): HRas proto-oncogene, GTPase [K02833]
  PRMT1 (3276): protein arginine methyltransferase 1 [K11434; EC 2.1.1.319]
  IGF1 (3479): insulin like growth factor 1 [K05459]
  IGF1R (3480): insulin like growth factor 1 receptor [K05087; EC 2.7.10.1]
  IKBKB (3551): inhibitor of nuclear factor kappa B kinase subunit beta [K07209; EC 2.7.11.10]
  FASLG (356): Fas ligand [K04389]
  IL6 (3569): interleukin 6 [K05405]
  IL7R (3575): interleukin 7 receptor [K05072]
  IL10 (3586): interleukin 10 [K05443]
  INS (3630): insulin [K04526]
  INSR (3643): insulin receptor [K04527; EC 2.7.10.1]
  IRS1 (3667): insulin receptor substrate 1 [K16172]
  ARAF (369): A-Raf proto-oncogene, serine/threonine kinase [K08845; EC 2.7.11.1]
  KRAS (3845): KRAS proto-oncogene, GTPase [K07827]
  SMAD3 (4088): SMAD family member 3 [K23605]
  SMAD4 (4089): SMAD family member 4 [K04501]
  MDM2 (4193): MDM2 proto-oncogene [K06643; EC 2.3.2.27]
  FOXO4 (4303): forkhead box O4 [K12358]
  GADD45B (4616): growth arrest and DNA damage inducible beta [K04402]
  ATM (472): ATM serine/threonine kinase [K04728; EC 2.7.11.1]
  NRAS (4893): NRAS proto-oncogene, GTPase [K07828]
  PCK1 (5105): phosphoenolpyruvate carboxykinase 1 [K01596; EC 4.1.1.32]
  PCK2 (5106): phosphoenolpyruvate carboxykinase 2, mitochondrial [K01596; EC 4.1.1.32]
  PRKAG2 (51422): protein kinase AMP-activated non-catalytic subunit gamma 2 [K07200]
  PDPK1 (5170): 3-phosphoinositide dependent protein kinase 1 [K06276; EC 2.7.11.1]
  NLK (51701): nemo like kinase [K04468; EC 2.7.11.24]
  PIK3CA (5290): phosphatidylinositol-4,5-bisphosphate 3-kinase catalytic subunit alpha [K00922; EC 2.7.1.153]
  PIK3CB (5291): phosphatidylinositol-4,5-bisphosphate 3-kinase catalytic subunit beta [K00922; EC 2.7.1.153]
  PIK3CD (5293): phosphatidylinositol-4,5-bisphosphate 3-kinase catalytic subunit delta [K00922; EC 2.7.1.153]
  PIK3R1 (5295): phosphoinositide-3-kinase regulatory subunit 1 [K02649]
  PIK3R2 (5296): phosphoinositide-3-kinase regulatory subunit 2 [K02649]
  PLK1 (5347): polo like kinase 1 [K06631; EC 2.7.11.21]
  PRKAG3 (53632): protein kinase AMP-activated non-catalytic subunit gamma 3 [K07200]
  PRKAA1 (5562): protein kinase AMP-activated catalytic subunit alpha 1 [K07198; EC 2.7.11.31]
  PRKAA2 (5563): protein kinase AMP-activated catalytic subunit alpha 2 [K07198; EC 2.7.11.31]
  PRKAB1 (5564): protein kinase AMP-activated non-catalytic subunit beta 1 [K07199]
  PRKAB2 (5565): protein kinase AMP-activated non-catalytic subunit beta 2 [K07199]
  PRKAG1 (5571): protein kinase AMP-activated non-catalytic subunit gamma 1 [K07200]
  MAPK1 (5594): mitogen-activated protein kinase 1 [K04371; EC 2.7.11.24]
  MAPK3 (5595): mitogen-activated protein kinase 3 [K04371; EC 2.7.11.24]
  MAPK8 (5599): mitogen-activated protein kinase 8 [K04440; EC 2.7.11.24]
  MAPK11 (5600): mitogen-activated protein kinase 11 [K04441; EC 2.7.11.24]
  MAPK9 (5601): mitogen-activated protein kinase 9 [K04440; EC 2.7.11.24]
  MAPK10 (5602): mitogen-activated protein kinase 10 [K04440; EC 2.7.11.24]
  MAPK13 (5603): mitogen-activated protein kinase 13 [K04441; EC 2.7.11.24]
  MAP2K1 (5604): mitogen-activated protein kinase kinase 1 [K04368; EC 2.7.12.2]
  MAP2K2 (5605): mitogen-activated protein kinase kinase 2 [K04369; EC 2.7.12.2]
  PTEN (5728): phosphatase and tensin homolog [K01110; EC 3.1.3.16, 3.1.3.48, 3.1.3.67]
  G6PC2 (57818): glucose-6-phosphatase catalytic subunit 2 [K01084; EC 3.1.3.9]
  RAF1 (5894): Raf-1 proto-oncogene, serine/threonine kinase [K04366; EC 2.7.11.1]
  RAG1 (5896): recombination activating 1 [K10628; EC 2.3.2.27]
  RAG2 (5897): recombination activating 2 [K10988]
  RBL2 (5934): RB transcriptional corepressor like 2 [K16332]
  CCND1 (595): cyclin D1 [K04503]
  BCL6 (604): BCL6 transcription repressor [K15618]
  MAPK12 (6300): mitogen-activated protein kinase 12 [K04441; EC 2.7.11.24]
  SGK1 (6446): serum/glucocorticoid regulated kinase 1 [K13302; EC 2.7.11.1]
  SKP2 (6502): S-phase kinase associated protein 2 [K03875]
  SLC2A4 (6517): solute carrier family 2 member 4 [K07191]
  BNIP3 (664): BCL2 interacting protein 3 [K15464]
  SOD2 (6648): superoxide dismutase 2 [K04564; EC 1.15.1.1]
  SOS1 (6654): SOS Ras/Rac guanine nucleotide exchange factor 1 [K03099]
  SOS2 (6655): SOS Ras/Rho guanine nucleotide exchange factor 2 [K03099]
  BRAF (673): B-Raf proto-oncogene, serine/threonine kinase [K04365; EC 2.7.11.1]
  STAT3 (6774): signal transducer and activator of transcription 3 [K04692]
  STK4 (6789): serine/threonine kinase 4 [K04411]
  STK11 (6794): serine/threonine kinase 11 [K07298; EC 2.7.11.1]
  TGFB1 (7040): transforming growth factor beta 1 [K13375]
  TGFB2 (7042): transforming growth factor beta 2 [K13376]
  TGFB3 (7043): transforming growth factor beta 3 [K13377]
  TGFBR1 (7046): transforming growth factor beta receptor 1 [K04674; EC 2.7.11.30]
  TGFBR2 (7048): transforming growth factor beta receptor 2 [K04388; EC 2.7.11.30]
  USP7 (7874): ubiquitin specific peptidase 7 [K11838; EC 3.4.19.12]
  SETD7 (80854): SET domain containing 7, histone lysine methyltransferase [K11431; EC 2.1.1.364]
  CAT (847): catalase [K03781; EC 1.11.1.6]
  IRS4 (8471): insulin receptor substrate 4 [K17446]
  PIK3R3 (8503): phosphoinositide-3-kinase regulatory subunit 3 [K02649]
  CCNB3 (85417): cyclin B3 [K05868, K21771]
  IRS2 (8660): insulin receptor substrate 2 [K07187]
  S1PR4 (8698): sphingosine-1-phosphate receptor 4 [K04293]
  TNFSF10 (8743): TNF superfamily member 10 [K04721]
  CCNB1 (891): cyclin B1 [K05868]
  CCND2 (894): cyclin D2 [K10151]
  CCNG2 (901): cyclin G2 [K10146]
  CCNB2 (9133): cyclin B2 [K05868, K21770]
  ATG12 (9140): autophagy related 12 [K08336]
  G6PC3 (92579): glucose-6-phosphatase catalytic subunit 3 [K01084; EC 3.1.3.9]
  HOMER3 (9454): homer scaffold protein 3 [K15010]
  HOMER2 (9455): homer scaffold protein 2 [K15010]
  HOMER1 (9456): homer scaffold protein 1 [K15010]

## Compounds on the reference map, across all species
ADP; AMP; L-Glutamate; D-Glucose; Phosphatidylinositol-3,4,5-trisphosphate

Name of this pathway: FoxO signaling pathway - Homo sapiens (human)
KEGG pathway hsa04068
Class: Environmental Information Processing > Signal transduction

The forkhead box O (FOXO) family of transcription factors regulates the expression of genes in cellular physiological events including apoptosis, cell-cycle control, glucose metabolism, oxidative stress resistance, and longevity. A central regulatory mechanism of FOXO proteins is phosphorylation by the serine-threonine kinase Akt/protein kinase B (Akt/PKB), downstream of phosphatidylinositol 3-kinase (PI3K), in response to insulin or several growth factors. Phosphorylation at three conserved residues results in the export of FOXO proteins from the nucleus to the cytoplasm, thereby decreasing expression of FOXO target genes. In contrast, the stress-activated c-Jun N-terminal kinase (JNK) and the energy sensing AMP-activated protein kinase (AMPK), upon oxidative and nutrient stress stimuli phosphorylate and activate FoxOs. Aside from PKB, JNK and AMPK, FOXOs are regulated by multiple players through several post-translational modifications, including phosphorylation, but also acetylation, methylation and ubiquitylation.

## Drugs
  Umbralisib (USAN/INN); Umbralisib tosylate (USAN); Tovorafenib (USAN/INN); Inobrodib (USAN); Ficerafusp alfa (USAN); Mocravimod (USAN/INN); Mocravimod hydrochloride (USAN); Pocenbrodib (USAN/INN); Pocenbrodib hydrochloride (USAN); Lartesertib (USAN/INN); Flezurafenib (USAN/INN)

## Related pathways
  Glycolysis / Gluconeogenesis; Citrate cycle (TCA cycle); Oxidative phosphorylation; MAPK signaling pathway; Cell cycle; Ubiquitin mediated proteolysis; Autophagy - animal; PI3K-Akt signaling pathway; Apoptosis; TGF-beta signaling pathway; JAK-STAT signaling pathway; Insulin signaling pathway

## References
  Glauser DA and Schlegel W. The emerging role of FOXO transcription factors in pancreatic beta cells. J Endocrinol 193:195-207 (2007) doi:10.1677/JOE-06-0191
  van der Horst A and Burgering BM. Stressing the role of FoxO proteins in lifespan and disease. Nat Rev Mol Cell Biol 8:440-50 (2007) doi:10.1038/nrm2190
  Zhang X et al. Akt, FoxO and regulation of apoptosis. Biochim Biophys Acta 1813:1978-86 (2011) doi:10.1016/j.bbamcr.2011.03.010
  Eijkelenboom A and Burgering BM. FOXOs: signalling integrators for homeostasis maintenance. Nat Rev Mol Cell Biol 14:83-97 (2013) doi:10.1038/nrm3507
  Daitoku H and Fukamizu A. FOXO transcription factors in the regulatory networks of longevity. J Biochem 141:769-74 (2007) doi:10.1093/jb/mvm104
  Hedrick SM. The cunning little vixen: Foxo and the cycle of life and death. Nat Immunol 10:1057-63 (2009) doi:10.1038/ni.1784
  Coffer PJ and Burgering BM. Forkhead-box transcription factors and their role in the immune system. Nat Rev Immunol 4:889-99 (2004) doi:10.1038/nri1488
  Ro SH et al. FoxOs in neural stem cell fate decision. Arch Biochem Biophys 534:55-63 (2013) doi:10.1016/j.abb.2012.07.017
  Maiese K et al. OutFOXOing disease and disability: the therapeutic potential of targeting FoxO proteins. Trends Mol Med 14:219-27 (2008) doi:10.1016/j.molmed.2008.03.002
  Hagenbuchner J and Ausserlechner MJ. Mitochondria and FOXO3: breath or die. Front Physiol 4:147 (2013) doi:10.3389/fphys.2013.00147
  Maiese K et al. "Sly as a FOXO": new paths with Forkhead signaling in the brain. Curr Neurovasc Res 4:295-302 (2007) doi:10.2174/156720207782446306
  Oh HM et al. STAT3 protein interacts with Class O Forkhead transcription factors in the cytoplasm and regulates nuclear/cytoplasmic localization of FoxO1 and FoxO3a proteins in CD4(+) T cells. J Biol Chem 287:30436-43 (2012) doi:10.1074/jbc.M112.359661
  Huang H and Tindall DJ. Regulation of FOXO protein stability via ubiquitination and proteasome degradation. Biochim Biophys Acta 1813:1961-4 (2011) doi:10.1016/j.bbamcr.2011.01.007
  Greer EL and Brunet A. FOXO transcription factors at the interface between longevity and tumor suppression. Oncogene 24:7410-25 (2005) doi:10.1038/sj.onc.1209086
  Seoane J et al. Integration of Smad and forkhead pathways in the control of neuroepithelial and glioblastoma cell proliferation. Cell 117:211-23 (2004) doi:10.1016/S0092-8674(04)00298-3
  Yamagata K et al. Arginine methylation of FOXO transcription factors inhibits their phosphorylation by Akt. Mol Cell 32:221-31 (2008) doi:10.1016/j.molcel.2008.09.013
  van der Horst A et al. FOXO4 transcriptional activity is regulated by monoubiquitination and USP7/HAUSP. Nat Cell Biol 8:1064-73 (2006) doi:10.1038/ncb1469
  Zhang Y et al. FoxO family members in cancer. Cancer Biol Ther 12:253-9 (2011) doi:10.4161/cbt.12.4.15954
  Van Der Heide LP et al. The ins and outs of FoxO shuttling: mechanisms of FoxO translocation and transcriptional regulation. Biochem J 380:297-309 (2004) doi:10.1042/BJ20040167
